Relations of Homo sapiens (24R,25R)-3alpha,7alpha,12alpha,24-tetrahydroxy-5beta-cholestan-26-oyl-CoA(4-) in HumanCyc, through Pathway Commons
These relations were computed from reaction records, so a cited paper may support only one of the underlying steps.

(24R,25R)-3alpha,7alpha,12alpha,24-tetrahydroxy-5beta-cholestan-26-oyl-CoA(4-) is produced from (25R)-3alpha,7alpha,12alpha-trihydroxy-5beta-cholestan-26-oyl-CoA(4-); acceptor.
(24R,25R)-3alpha,7alpha,12alpha,24-tetrahydroxy-5beta-cholestan-26-oyl-CoA(4-) is used to produce (24E)-3alpha,7alpha,12alpha-trihydroxy-5beta-cholest-24-en-26-oyl-CoA(4-); 3alpha,7alpha,12alpha-trihydroxy-24-oxo-5beta-cholestan-26-oyl-CoA(4-).